aryl sulfotransferase
EC 2.8.2.1
Class: Transferases > Transferring sulfur-containing groups > Sulfotransferases
Systematic name: 3'-phosphoadenylyl-sulfate:phenol sulfonotransferase
Also called: phenol sulfotransferase; sulfokinase; 1-naphthol phenol sulfotransferase; 2-naphtholsulfotransferase; 4-nitrocatechol sulfokinase; arylsulfotransferase; dopamine sulfotransferase; p-nitrophenol sulfotransferase; phenol sulfokinase; ritodrine sulfotransferase; PST; 3'-phosphoadenylyl-sulfate:phenol sulfotransferase

Reaction
3'-phosphoadenylyl sulfate + a phenol = adenosine 3',5'-bisphosphate + an aryl sulfate

Reactions in KEGG
3'-Phosphoadenylyl sulfate + Phenol <=> Adenosine 3',5'-bisphosphate + Aryl sulfate (R01242)

Substrates
3'-phosphoadenylyl sulfate; phenol

Products
adenosine 3',5'-bisphosphate; aryl sulfate

Comment
A number of aromatic compounds can act as acceptors. Organic hydroxylamines are not substrates (cf. EC 2.8.2.9 tyrosine-ester sulfotransferase).

Orthologs
aryl sulfotransferase (SULT1A, K01014): human 101060714, 124907837, SULT1A4, SULT1A2, SULT1A1, SULT1A3

History
EC 2.8.2.1 created 1961, modified 1980

References
Romain Y et al. Partial purification and characterization of two isoenzymes involved in the sulfurylation of catecholamines. Biochem Biophys Res Commun 106:999-1005 (1982) PMID:6956338
Sekura RD and Jakoby WB. Phenol sulfotransferases. J Biol Chem 254:5658-63 (1979) PMID:447677
